Crown Ether Artificial Ion Transporter Superfamily (Transporter Classification Database)
============================================================

Five families of man-made ion transporters, all functioning as transmembrane channels, contain crown-ethers. Their inclusion in this superfamily is based on the presence of the same chemical group in the transporting compounds and not on protein phylogeny.
1.D.54 - The potassium-selective Hexyl-Benzoureido-15-Crown-5-Ether Ion Channel (HBEC) Family1.D.67 - The Crown Ether-modified Helical Peptide Ion Channel (CEHP) Family
1.D.76 - The Reversible Photo-gated Acylhydrazone-containing Crown Ether Triad Transmembrane Channel (PAH-CET) Family
1.D.176 - The Hydroxyl-rich Cholesterol-Flexible Alkyl Chain-Crown Ether Ion Transporter (H-CIT-A-CE) Family
1.D.184 - Ion-selective Crown-ether Crystal Pore (IS-CE-P) Family
1.D.246 - The Crown Ether Macrocycle K+ Channel (CEM_K+C) Family
1.D.304 - The Crown Ether Crystal Na+ Pore (CECNaP) Family